SynGO synapse annotation of Sema4f
Organism: Rattus norvegicus
Type: Gene Ontology causal activity model
Rationale: Fig.2: "PDZ2 of SAP90/PSD-95 is able to precipitate a chimeric EphrinB1/Sema4F protein" Fig.3: "EphrinB1/Sema4F, but not EphrinB1/Sema4FΔ, is able to translocate SAP90/PSD-95 from the cytosol to the membrane. " Fig.4: "Sema4F immunoreactivity is present in synaptosome fractions and enriched in post-synaptic density fractions from rat brain" Fig.5: "Colocalization of Sema4F with SAP90/PSD-95 and synapsin1 in cultured hippocampal neurons" - Based on the known transmembrane topology of the protein, the "integral component of ... membrane" term was chosen.. Experimental description: - "Hippocampal neurons from new-born (P0-P4) Wistar rats ..." - "Sema4F immunoreactivity is present in synaptosome fractions and enriched in post-synaptic density fractions from rat brain" - "To construct EphrinB1/Sema4F the cytoplasmic and transmembrane domain of Sema4F (amino acids 670-777, nucleotides 2088-2412) was amplified using the primer TTCTTC AACTCCAAGACCGTTGTGGGGGCTGGGCTG and the primer up from a cDNA clone representing almost the complete coding sequence of mouse Sema4F isolated from a screen of a mouse brain cDNA library (Clontech). "
Gene products: Sema4f

Annotated activities:
1. activity of Sema4f [cell fractionation, cell-based assay, cell-free assay, confocal microscopy, direct assay, immunodetection assay, over expression analysis, qualitative western immunoblotting: PMID 11483650]
   occurs in: postsynaptic density membrane (part of glutamatergic synapse (part of hippocampal formation)) [PMID 11483650]